Mechanical Stretching-Induced Traumatic Brain Injury Is Mediated by the Formation of GSK-3Beta-Tau Complex to Impair Insulin Signaling Transduction
PMC8615493

Possible Homo sapiens genes, matched automatically to the figure's text: GRB2, IRS1, BDNF
